Relations of Homo sapiens LCA5 in Comparative Toxicogenomics Database, through Pathway Commons
Pathway Commons computed the links between genes from records about chemicals. Many just mean that two genes share a chemical or a treatment in the cited papers.

LCA5 has its expression controlled by NOG [PMID 27188386].
LCA5 is affected by 17beta-estradiol [PMID 31614463, 32622090]; FR900359 [PMID 37730182]; aflatoxin B1 [PMID 27153756]; benzo[a]pyrene [PMID 27901495, 32234424]; cylindrospermopsin [PMID 24921660]; dicrotophos [PMID 28302478]; dorsomorphin [PMID 27188386]; doxorubicin [PMID 29803840]; entinostat [PMID 26272509, 27188386]; gold molecular entity [PMID 34973136]; leflunomide [PMID 28988120]; methylmercury chloride [PMID 23179753, 27188386]; nickel atom [PMID 24768652]; paracetamol [PMID 29067470]; sodium arsenite [PMID 29319823, 34032870]; sunitinib [PMID 31533062]; trichostatin A [PMID 26272509, 27188386]; urethane [PMID 28818685]; valproic acid [PMID 24935251, 29154799].